TNFRSF11A: innate immunity interactions
Curated in InnateDB. Organism: Homo sapiens.

TNFRSF11A interacts with TRAF2 (physical association). anti tag coimmunoprecipitation, epithelial cell, cervical cancer cell line, PMID 9685412; affinity chromatography technology, PMID 9685412; affinity chromatography technology, PMID 10025951; affinity chromatography technology, PMID 9774460
TNFRSF11A interacts with TRAF5 (physical association). anti tag coimmunoprecipitation, kidney cell line, PMID 9685412; affinity chromatography technology, PMID 9774460
TNFRSF11A physically interacts with MAP3K7 (physical interaction). anti tag coimmunoprecipitation, kidney cell line, PMID 11809792; coimmunoprecipitation, kidney cell line, PMID 11809792
TNFRSF11A physically interacts with TAB2 (physical interaction). anti tag coimmunoprecipitation, kidney cell line, PMID 11809792; coimmunoprecipitation, kidney cell line, PMID 11809792
TNFRSF11A physically interacts with Traf6 (physical interaction). gst pull down, PMID 10075662; anti tag coimmunoprecipitation, kidney cell line, PMID 11809792
TRAF6 physically interacts with TNFRSF11A (physical interaction). anti tag coimmunoprecipitation, kidney cell line, PMID 9685412; anti tag coimmunoprecipitation, kidney cell line, PMID 10025951; gst pull down, PMID 10025951; coimmunoprecipitation, dendritic cell, PMID 11406619; anti tag coimmunoprecipitation, kidney cell line, PMID 11809792; unspecified method, PMID 9685412; pull down, PMID 10075662; pull down, PMID 9685412; pull down, PMID 9852070; pull down, PMID 10025951